A KEGG ortholog group

Functional classification:
  KEGG Orthology (KO) > Brite Hierarchies > Protein families: metabolism > Peptidases and inhibitors
  KEGG Orthology (KO) > Brite Hierarchies > Protein families: metabolism > Peptidoglycan biosynthesis and degradation proteins
  Peptidases and inhibitors > Cysteine peptidases > Family C40
  Peptidoglycan biosynthesis and degradation proteins > Peptidoglycan biosynthesis and degradation > Endopeptidase

Name of this ortholog: peptidoglycan DL-endopeptidase LytE
KEGG ortholog K19224
Symbol: lytE, cwlF
EC: 3.4.-.-

Genes in model organisms:
  Bacillus subtilis subsp. subtilis 168: lytE

Cross-references:
  COG: COG0791 COG1388
  CAZy: CBM50

References:
  Yamamoto H et al. Localization of the vegetative cell wall hydrolases LytC, LytE, and LytF on the Bacillus subtilis cell surface and stability of these enzymes to cell wall-bound or extracellular proteases. J Bacteriol 185:6666-77 (2003) PMID:14594841
